Fucoses (cpd27094) in ModelSEED biochemistry

formula C6H12O5, charge 0; SMILES CC1OC(O)C(O)C(O)C1O; InChIKey SHZGCJCMOBCMKK-UHFFFAOYSA-N

Synonyms: fucose

MetaCyc Fucoses

Formed in:
- H2O + Fucoidans <=> Fucoses + Oligosaccharides + a-fucose-sulfate (rxn17964, EC 3.2.1.44)
- H2O + Fucoidans <=> Fucoses + a-fucose-sulfate (rxn43790, EC 3.2.1.44)